MNXR95499: AEP transport via diffusion extracellular to periplasm

Reaction: (2-aminoethyl)phosphonate (MNXM1692) [side 1] = (2-aminoethyl)phosphonate (MNXM1692) [side 2]
Mass and charge balanced. Transport between compartments.

The same reaction in each source database:
- BiGG AEPtex (AEP transport via diffusion extracellular to periplasm): 2-Aminoethylphosphonate [periplasm] = 2-Aminoethylphosphonate [extracellular]
- BiGG AM2Et: 2-Aminoethylphosphonate [cytosol] = 2-Aminoethylphosphonate [extracellular]
- BiGG EX_AEP_e (AEP exchange): 2-Aminoethylphosphonate [model boundary] = 2-Aminoethylphosphonate [extracellular]
